Relations of Homo sapiens IHH in Comparative Toxicogenomics Database, through Pathway Commons
This database curates links between chemicals and genes. Its gene-to-gene pairs are inferred by rule, often only because both genes are linked to the same chemical, so the cited papers may not show a direct effect.

IHH is affected by 17beta-estradiol [PMID 20660070]; 5-fluorouracil [PMID 25190613]; CGP 52608 [PMID 28238834]; CHIR 99021 [PMID 31711903]; Resveratrol [PMID 25190613]; all-trans-retinoic acid [PMID 31711903]; aristolochic acid A [PMID 33212167]; arsenite(3-) [PMID 23974009]; benzo[a]pyrene [PMID 27901495]; deguelin [PMID 19861542]; dexamethasone [PMID 27608943]; fulvestrant [PMID 31601247]; progesterone [PMID 20660070]; sodium arsenite [PMID 34032870]; theophylline [PMID 16083514]; urethane [PMID 28818685].
IHH is in a complex with RORA.